Curated chemical-gene interactions, Comparative Toxicogenomics Database
Organism: Sebastiscus marmoratus

The compound results in decreased expression of mRNA:
- CAM, CAMKII (PMID 22265711)

The compound results in increased activity of mRNA:
- ACHE (PMID 22265711)

The compound results in decreased activity of mRNA:
- CHAT (PMID 22265711)

The compound results in increased expression of mRNA:
- GRIN1 (PMID 22265711)

Compound: Benzo(a)pyrene (MeSH D001564)
